Signed pathway graph from Reactome. Organism: Homo sapiens.

ATP activates or gives rise to (+) NR4A1; UniProt:Q9UBS0 RPS6KB2; ADP; CREB1
UniProt:Q9UBS0 RPS6KB2 activates or gives rise to (+) UniProt:Q9UBS0 RPS6KB2; ADP
NR4A1 activates or gives rise to (+) NR4A1; ADP
AKT1 activates or gives rise to (+) ADP; CREB1
CREB1 activates or gives rise to (+) ADP

Genes (4): AKT1, CREB1, NR4A1, RPS6KB2

Pathway: AKT phosphorylates targets in the nucleus